ω-hydroxylation of laurate

Organisms with evidence: Helianthus tuberosus, Petunia x hybrida, Pisum sativum, Vicia sativa
Source: PlantCyc 17.0

Reactions in order:
1. laurate + a reduced [NADPH-hemoprotein reductase] + dioxygen => 12-hydroxylaurate + an oxidized [NADPH-hemoprotein reductase] + H2O (EC 1.14.14; RXN-11336)
   enzyme: laurate ω-hydroxylase [Pisum sativum], gene not recorded; evidence: PMID 16662431. Note: A protein was purified from microsomes of pea seedlings. The protein catalyzed the hydroxylation of lauric acid at the omega position. The enzyme requires strict substrate specificity and unlike other lauric omega hydroxylases does not require the NADPH-NADP synergy for the reaction to proceed. The enzyme however shows a requirement for electron donor NADH.
   enzyme: laurate 12-hydroxylase [Arabidopsis thaliana], encoded by CYP94C1 (AT2G27690); evidence: PMID 17868380. Note: The Arabidopsis enzyme was expressed in yeast. It had highest ω-hydroxylase activity with 9,10-epoxystearic acid, while also metabolized lauric acid (C12:0) and C18 unsaturated fatty acids. The enzyme activity with palmitic acid was low. When assayed with lauric acid, in addition to ω-hydroxylauric acid, a dicarboxylate derivative of lauric acid was detected after prolonged incubation. It indicates that CYP94C1 is capable of oxidizing fatty acids all the way to their dicarboxylate derivatives (so called ω-oxidation pathway).
   enzyme: laurate monooxygenase [Helianthus tuberosus], gene not recorded; evidence: PMID 7308207. Note: An enzyme fraction was separated from Helianthus tuberosus tuber tissues. The enzyme was a cytochrome P450 dependent laurate monooxygenase. The enzyme has strict substrate specificity and requires NADPH-NADH as co-factors. In intact tubers no sign of activity of this enzyme could be demonstrated; it was only induced by wounding and treatment with agents on the aging medium containing the tuber tissues. This enzyme catalyzes the conversion of laurate to ω-hydroxylaurate.
   enzyme: laurate dehydroxylase [Petunia x hybrida], encoded by CYP76J1; evidence: PMID 17213671. Note: A cDNA clone was isolated from Petunia x hybrida flower buds. The cDNA was recombinantly expressed in yeast microsomes. The expressed protein was purified and characterized. The gene encoded a cytochrome P450 monooxygenase that hydroxylated capric acid and laurate at the omega position.
   enzyme: cytochrome P450 fatty acid hydroxylase [Petunia x hybrida], encoded by IMT-2; evidence: PMID 10664841. Note: A cDNA clone was isolated from Petunia x hybrida floral buds. The cDNA was recombinantly expressed in yeast microsomes. The expressed enzyme catalyzes the laurate to its omega derivative. The enzyme is exclusively expressed in early stage of floral bud development and is absent in leaves, stems or roots. The enzyme appears to participate in the monooxygenation of fatty acids during flower development.
2. laurate + a reduced [NADPH-hemoprotein reductase] + dioxygen => 11-hydroxydodecanoate + an oxidized [NADPH-hemoprotein reductase] + H2O (EC 1.14.14; RXN-11340)
   enzyme: laurate hydroxylase [Petunia x hybrida], encoded by IMT-6. Note: A cDNA was isolated from the leaves of Petunia and recombinantly expressed in yeast. The expressed protein was purified and characterized. The protein shares identity with cytochrome P450 hydroxylases. The gene was named IMT-6. The yeast microsomes containing the CYP76A4 protein catalyzed the hydroxylation of laurate to ω-1 laurate [PMID 15725669].

Genes (4): CYP94C1, CYP76J1, IMT-2, IMT-6

Identifier: PWY-6468
Pathway class: Unusual Fatty Acid Biosynthesis
Expected taxonomic range: Viridiplantae
References: PMID 16662431, 710415, 17868380, 1543735, 3341756, 6742847

Summary:
Omega fatty acids are hypothesized to play a role in cell signaling processes. They also present an alternate route for fatty acid metabolism. Mammalian omega hydroxylases such as the ones in rat and humans have shown to be responsible for the metabolism of arachidonic acid to its omega hydroxy derivatives reviewed here [PMID 11513330]. Fatty acid monooxygenases found in tubers were speculated to play a part in plant defense, as they form suberin. Their role in suberization during wound healing in tubers was demonstrated in studies conducted in 1978 [PMID 16662431], [PMID 710415]. Subsequently omega fatty acid hydroxylases have been demonstrated to play a role in plant defense in the model plant Arabidopsis [PMID 17868380]. Vicia sativa seedlings hydroxylate ω-1 laurate exclusively at the methyl terminus, and this has helped in the development of an experimental system to study the stereochemistry and regioselectivity of fatty acid hydroxylases. A single cytochrome P-450 isoenzyme from Vicia sativa microsomes are able to ω-hydroxylaurate and in-chain unsaturated analogs, and to epoxygenate 11-dodecenoic acid [PMID 1543735]. 11-Dodecynoic acid is a potent and specific inactivator of Vicia sativa [PMID 3341756] and Helianthus tuberosus lauric ω-hydroxylases [PMID 6742847].
